Regulon: CelR regulon
Organism: Vibrio cholerae O1 biovar eltor str. N16961
Source: RegPrecise 3
Regulator type: Transcription factor
Regulation mode: repressor
Size: 7 genes in 2 operons
Method: comparative genomics reconstruction; positions are relative to the first gene's start codon
Biological process: Cellobiose utilization
Effector: Cellobiose-6-phosphate
Regulator family: LacI
Regulator locus tag: VC1286
Regulog: CelR - Vibrionales

Regulated operons:
Operon celG
  Site: AAGCGCAACCGGTTGCGTTA at -179 (score 6.8)
  celG (VC1280): oligosaccharide deacetylase
Operon celB-celD-celA-bglA-celE-celR
  Site: TAACGCAACCGGTTGCGCTT at -83 (score 6.9)
  celB (VC1281): PTS system, cellobiose-specific IIB component (EC 2.7.1.69)
  celD (VC1282): PTS system, cellobiose-specific IIC component (EC 2.7.1.69)
  celA (VC1283): PTS system, cellobiose-specific IIA component (EC 2.7.1.69)
  bglA (VC1284): 6-phospho-beta-glucosidase (EC 3.2.1.86)
  celE (VC1285): Cellobiose phosphotransferase system YdjC-like protein
  celR (VC1286): Transcriptional regulator for cellobiose utilization, LacI family
